Reactions and enzymes of one metabolic pathway (part 9 of 11)
-  (EC 1.14.12): 1-Naphthoic acid + Oxygen + NADH + H+ <=> cis-1,2-Dihydroxy-1,2-dihydro-8-carboxynaphthalene + NAD+
   note: 1-naphthoic acid dioxygenase; natural substrates
   ids: KEGG R06919
-  (EC 1.13): 1,2-Dihydroxy-8-carboxynaphthalene + Oxygen <=> 2-Carboxy-2-hydroxy-8-carboxychromene
   note: 1,2-dihydroxy-8-carboxynaphthalene dioxygenase; natural substrates
   ids: KEGG R06921
-  (EC 1.2.3): 3-Formylsalicylic acid + Oxygen + H2O <=> 2-Hydroxyisophthalic acid + Hydrogen peroxide
   note: 3-formylsalicylate oxidase; natural substrates
   ids: KEGG R06924
- naphthalene 1,2-dioxygenase (EC 1.14.12.12): (2-Naphthyl)methanol + Oxygen + NADH + H+ <=> cis-1,2-Dihydroxy-1,2-dihydro-7-hydroxymethylnaphthalene + NAD+
   note: natural substrates
   ids: KEGG R06930
-  (EC 1.13): 1,2-Dihydroxy-7-hydroxymethylnaphthalene + Oxygen <=> 2-Hydroxy-7-hydroxymethylchromene-2-carboxylate
   note: 1,2-dihydroxy-7-hydroxymethylnaphthalene dioxygenase; natural substrates
   ids: KEGG R06932
- salicylate 1-monooxygenase (EC 1.14.13.1): 4-Hydroxymethylsalicylate + Oxygen + NADH + H+ <=> 4-Hydroxymethylcatechol + NAD+ + H2O + CO2
   note: natural substrates
   ids: KEGG R06936
-  (EC 1.13.11): 3-Hydroxy-2-naphthoate + Oxygen <=> 3-[6-(Carboxymethylene)cyclohexa-2,4-dien-1-ylidene]-2-oxopropanate
   note: 3-hydroxy-2-naphthoate 2,3-dioxygenase; natural substrates
   ids: KEGG R07691
-  (EC 1.14): 4-Chloroaniline + Oxygen + 2 H+ <=> 4-Chlorocatechol + Ammonia
   note: aniline oxygenase; natural substrates
   ids: KEGG R07793
-  (EC 1.13): 2,3-Dihydroxy-2'-carboxybiphenyl + Oxygen <=> 2-Hydroxy-6-oxo-6-(2-carboxyphenyl)-hexa-2,4-dienoate
   note: 2,3-dihydroxy-2'-carboxybiphenyl 1,2-dioxygenase: FlnD; natural substrates
   ids: KEGG R07801
-  (EC 1.14.13): Thiobenzamide S-oxide + NADPH + H+ + Oxygen <=> Thiobenzamide S,S-dioxide + NADP+ + H2O
   note: monooxygenase: EthA; natural substrates
   ids: KEGG R07837
-  (EC SPONTANEOUS): 2 2,3,6-Trihydroxypyridine + 2 Oxygen <=> Blue pigment + 2 Hydrogen peroxide
   note: O2 spontaneously   non-enzymatic; natural substrates
   ids: KEGG R07948
- no enzyme assigned: 2,3,6-Trihydroxypyridine + Oxygen + H+ <=> Maleamate + 2 H+ + CO2
   note: multi-step reaction; natural substrates, multi-step reaction
   ids: KEGG R07949
- toluene dioxygenase (EC 1.14.12.11): Trichloroethene + Oxygen + 2 H2O + NADH + H+ <=> 2 Formate + 3 Hydrochloric acid + NAD+
   note: dioxygenase (distinct from R09141+R09145)   requiring ferredoxin and ferredoxin reductase (ec 1.18.1.3); natural substrates
   ids: KEGG R09152
-  (EC 1.13.11): 4,5-Dihydroxypyrene + Oxygen <=> Phenanthrene-4,5-dicarboxylate
   note: 4,5-dihydroxypyrene dioxygenase; natural substrates
   ids: KEGG R09163
-  (EC 1.14.12): Phenanthrene-4-carboxylate + Oxygen + NADH + H+ <=> cis-3,4-Phenanthrenedihydrodiol-4-carboxylate + NAD+
   note: phenanthrene-4-carboxylate dioxygenase; natural substrates
   ids: KEGG R09165
-  (EC 1.14): 1-Hydroxypyrene + Oxygen <=> 1-Hydroxypyrene-6,7-oxide + H2O
   note: 1-hydroxypyrene 6,7-monooxygenase; natural substrates
   ids: KEGG R09171
-  (EC 1.14): 1-Hydroxypyrene + Oxygen <=> 1-Hydroxypyrene-7,8-oxide + H2O
   note: 1-hydroxypyrene 7,8-monooxygenase; natural substrates
   ids: KEGG R09174
- no enzyme assigned: Benzo[a]pyrene-cis-7,8-dihydrodiol + Oxygen <=> cis-4-(7-Hydroxtpyren-8-yl)-2-oxobut-3-enoate
   note: unclear reaction; natural substrates
   ids: KEGG R09182
-  (EC 1.13.11): 4,5-Dihydroxybenzo[a]pyrene + Oxygen <=> 4,5-Chrysenedicarboxylate
   note: 4,5-dihydroxybenzo[a]pyrene dioxygenase; natural substrates
   ids: KEGG R09206
- no enzyme assigned: 2,2',3-Trihydroxy-3'-methoxy-5,5'-dicarboxybiphenyl + Oxygen <=> 4-[2-(5-Carboxy-2-hydroxy-3-methoxyphenyl)-2-oxoethylidene]-2-hydroxy-2-pentenedioate
   note: meta-cleavage oxygenase, ligZ; natural substrates
   ids: KEGG R09276
- no enzyme assigned: 2,6-Dichlorohydroquinone + H2O <=> 6-Chlorobenzene-1,2,4-triol + Hydrochloric acid
   note: 2,6-DiCH chlorohydolase; natural substrates
   ids: KEGG R05445; MetaCyc DICHCYCLO-RXN
- tetrachloroethene reductive dehalogenase (EC 1.21.99.5): Trichloroethene + 2 H+ <=> trans-1,2-Dichloroethene + Hydrochloric acid
   note: trichloroethene reductive dehalogenase; natural substrates
   ids: KEGG R05500
- tetrachloroethene reductive dehalogenase (EC 1.21.99.5): Trichloroethene + 2 H+ <=> cis-1,2-Dichloroethene + Hydrochloric acid
   note: trichloroethene reductive dehalogenase; natural substrates
   ids: KEGG R05501
-  (EC 1.14): Trichloroethene <=> Chloral
   note: soluble methane monooxygenase; natural substrates
   ids: KEGG R09146
-  (EC 1.14): Trichloroethene <=> TCE epoxide
   note: soluble methane monooxygenase; natural substrates
   ids: KEGG R09147
- no enzyme assigned: delta-3,4,5,6-Tetrachlorocyclohexene <=> 5,6-Dichloro-1,3-cyclohexadiene + 2 Cl-
   note: incomplete reaction (unidentified electron-donor)   subsequently R05535 or R05536; natural substrates
   ids: KEGG R05534
- haloalkane dehalogenase (EC 3.8.1.5): beta-2,3,4,5,6-Pentachlorocyclohexanol + H2O <=> beta-2,3,5,6-Tetrachloro-1,4-cyclohexanediol + Hydrochloric acid
   note: natural substrates
   ids: KEGG R07670
-  (EC 1.97.1): Tribromobisphenol A <=> Dibromobisphenol A + Hydrobromic acid
   note: 3,3',5-tribromobisphenol A reductive dehalogenase; natural substrates
   ids: KEGG R06877
- no enzyme assigned: 5,6,7,8-Tetrahydro-2-naphthoic acid <=> Decahydro-2-naphthoic acid
   note: unclear reaction; natural substrates
   ids: KEGG R06899
- no enzyme assigned: 5,6,7,8-Tetrahydro-2-naphthoic acid <=> cis-2-Carboxycyclohexyl-acetic acid
   note: unclear reaction; natural substrates
   ids: KEGG R06900
- no enzyme assigned: cis-1,2-Dihydroxy-1,2-dihydro-7-methylnaphthalene <=> 4-Methylsalicylate
   note: unclear reaction; natural substrates
   ids: KEGG R06938
- cis-1,2-dihydro-1,2-dihydroxynaphthalene dehydrogenase (EC 1.3.1.29): cis-1,2-Dihydroxy-1,2-dihydro-8-methylnaphthalene + NAD+ <=> 1,2-Dihydroxy-8-methylnaphthalene + NADH + H+
   note: natural substrates
   ids: KEGG R06910
- alcohol dehydrogenase (EC 1.1.1.1) [Homo sapiens ADH1A, ADH1B, ADH1C, ADH6, ADH7, ADH5; Mus musculus Adh1, Adh7, Adh5; Saccharomyces cerevisiae S288C ADH1, ADH2, ADH3, ADH4, ADH5, SFA1; Escherichia coli K-12 yiaY, adhE, adhP, eutG, frmA; Arabidopsis thaliana ADH1, At1g22430, At1g22440, At1g32780, At1g64710, At4g22110, At5g24760, At5g42250, ADH2]: 1-Hydroxymethylnaphthalene + NAD+ <=> 1-Naphthaldehyde + NADH + H+
   note: natural substrates
   ids: KEGG R06917
- phenol 2-monooxygenase (NADPH) (EC 1.14.13.7); phenol 2-monooxygenase (FADH2) (EC 1.14.14.20): phenol + NADPH + H+ + O2 = catechol + NADP+ + H2O
   note: natural substrates
   ids: KEGG R00815; MetaCyc PHENOL-2-MONOOXYGENASE-RXN; BRENDA BR40412
- phenol phosphorylase (EC 2.7.1.238): ATP + phenol + H2O = AMP + phenyl phosphate + phosphate
   note: multi-step reaction   forming protein phosphohistidine intermediate; natural substrates, multi-step reaction
   ids: KEGG R05625; MetaCyc PHENOLPHOS-RXN; BRENDA BR53473
- no enzyme assigned: 4-(3-Hydroxy-2-naphthyl)-2-oxobut-3-enoic acid + 2 H2O <=> 3-Hydroxy-2-naphthoate + Pyruvate
   note: multi-step reaction (possibly similar to R05136+R02941)   incomplete reaction (unidentified acceptor); natural substrates, multi-step reaction
   ids: KEGG R07692
-  (EC 3.5.1): 3,5-Dibromo-4-hydroxybenzamide + H2O <=> 3,5-Dibromo-4-hydroxybenzoate + Ammonia
   note: amidase; natural substrates
   ids: KEGG R07782
-  (EC 5.5.1): Cyclopropanecarboxyl-CoA <=> Crotonoyl-CoA
   note: cyclopropanecarboxyl-CoA decyclase; natural substrates
   ids: KEGG R07829
- no enzyme assigned: 3,6,8-Trimethylallantoin + 2 H2O <=> N,N'-Dimethylurea + N-Methylurea + Glyoxylate
   note: unclear reaction; natural substrates
   ids: KEGG R07982
-  (EC 1.7.1): 2,4-Dihydroxylamino-6-nitrotoluene + NADPH + H+ <=> 4-Amino-2-hydroxylamino-6-nitrotoluene + NADP+ + H2O
   note: nitroreductase; natural substrates
   ids: KEGG R08016
-  (EC 1.7.1): 4-Amino-2,6-dinitrotoluene + 3 NADH + 3 H+ <=> 2,4-Diamino-6-nitrotoluene + 3 NAD+ + 2 H2O
   note: nitroreductase; natural substrates
   ids: KEGG R08046
-  (EC 1.7.1): 4-Amino-2,6-dinitrotoluene + 2 NADH + 2 H+ <=> 4-Amino-2-hydroxylamino-6-nitrotoluene + 2 NAD+ + H2O
   note: nitroreductase; natural substrates
   ids: KEGG R08047
-  (EC 1.7.1): 2-Hydroxylamino-4,6-dinitrotoluene + NADH + H+ <=> 2-Amino-4,6-dinitrotoluene + NAD+ + H2O
   note: nitroreductase; natural substrates
   ids: KEGG R08043
-  (EC 1.3.1): 2-Fluorocyclohexadiene-cis,cis-1,2-diol-1-carboxylate <=> Catechol
   note: natural substrates
   ids: KEGG R08122
-  (EC 1.3.1): 6-Fluorocyclohexadiene-cis,cis-1,2-diol-1-carboxylate <=> 3-Fluorocatechol
   note: natural substrates
   ids: KEGG R08123
-  (EC 1.3.1): 4-Fluorocyclohexadiene-cis,cis-1,2-diol + NAD+ <=> 4-Fluorocatechol + NADH + H+
   note: fluorobenzene dihydrodiol dehydrogenase; natural substrates
   ids: KEGG R08105
- no enzyme assigned: 1-Fluorocyclohexadiene-cis,cis-1,2-diol <=> Catechol + Hydrofluoric acid
   note: nonenzymatic defluorination; natural substrates
   ids: KEGG R08106
- 1,6-dihydroxycyclohexa-2,4-diene-1-carboxylate dehydrogenase (EC 1.3.1.25): 3-Fluorocyclohexadiene-cis,cis-1,2-diol-1-carboxylate + NAD+ <=> 3-Fluorocatechol + NADH + CO2 + H+
   note: natural substrates
   ids: KEGG R08111
- 1,6-dihydroxycyclohexa-2,4-diene-1-carboxylate dehydrogenase (EC 1.3.1.25): 5-Fluorocyclohexadiene-cis,cis-1,2-diol-1-carboxylate + NAD+ <=> 4-Fluorocatechol + NADH + CO2 + H+
   note: natural substrates
   ids: KEGG R08112
-  (EC 1.1): Bis(4-hydroxyphenyl)methanol <=> 4,4'-Dihydroxybenzophenone
   note: bis(4-hydroxyphenyl)methanol dehydrogenase; natural substrates
   ids: KEGG R09103
-  (EC 1.3.1): cis-Chlorobenzene dihydrodiol + NAD+ <=> Tetrachlorocatechol + NADH + H+
   note: cis-chlorobenzene dihydrodiol dehydrogenase; natural substrates
   ids: KEGG R09132
-  (EC 1.3.1): cis-Chlorobenzene dihydrodiol + NADP+ <=> Tetrachlorocatechol + NADPH + H+
   note: cis-chlorobenzene dihydrodiol dehydrogenase; natural substrates
   ids: KEGG R09133
- carboxymethylenebutenolidase (EC 3.1.1.45) [Saccharomyces cerevisiae S288C YDL086W; Escherichia coli K-12 ysgA]: 2,3,5-Trichlorodienelactone + H2O <=> 2,3,5-Trichloromaleylacetate
   note: natural substrates
   ids: KEGG R09136
-  (EC 1.1): Trichloroethanol <=> Chloral
   note: dehydrogenase   The conversion from chloral to chloral hydrate occurs spontaneously. (see R07101); natural substrates
   ids: KEGG R09149
-  (EC 1.97.1): 1,1-Dichloroethane <=> Chloroethane + Hydrochloric acid
   note: 1,1-dichloroethane reductive dehalogenase; natural substrates
   ids: KEGG R09155
- no enzyme assigned; methanol-corrinoid protein Co-methyltransferase (EC 2.1.1.90); [methyl-Co(III) methanol-specific corrinoid protein]:coenzyme M methyltransferase (EC 2.1.1.246): Methanol + Coenzyme M <=> 2-(Methylthio)ethanesulfonate + H2O
   note: two-step reaction (see R04384+R10000); natural substrates
   ids: KEGG R09098; MetaCyc MTAMBARKMULTI-RXN
-  (EC 1.3): Benzo[a]pyrene-cis-4,5-dihydrodiol <=> 4,5-Dihydroxybenzo[a]pyrene
   note: benzo[a]pyrene-cis-4,5-dihydrodiol dehydrogenase; natural substrates
   ids: KEGG R09205
-  (EC 1.3): Benzo[a]pyrene-cis-11,12-dihydrodiol <=> 11,12-Dihydroxybenzo[a]pyrene
   note: benzo[a]pyrene-cis-11,12-dihydrodiol dehydrogenase; natural substrates
   ids: KEGG R09216
-  (EC 3.3.2): Benzo[a]pyrene-11,12-epoxide + H2O <=> Benzo[a]pyrene-trans-11,12-dihydrodiol
   note: epoxide hydrolase; natural substrates
   ids: KEGG R09211
- cis-1,2-dihydro-1,2-dihydroxynaphthalene dehydrogenase (EC 1.3.1.29): cis-4,5-Dihydroxy-4,5-dihydropyrene + NAD+ <=> 4,5-Dihydroxypyrene + NADH + H+
   note: natural substrates
   ids: KEGG R09162
-  (EC 3.3.2): Pyrene-4,5-oxide + H2O <=> trans-4,5-Dihydroxy-4,5-dihydropyrene
   note: pyrene-4,5-epoxide hydrolase; natural substrates
   ids: KEGG R09168
-  (EC SPONTANEOUS): Pyrene-1,2-oxide <=> 1-Hydroxypyrene
   note: non-enzymatic; natural substrates
   ids: KEGG R09170
-  (EC 4.1.3): cis-4-(8-Hydroxypyren-7-yl)-2-oxobut-3-enoate <=> 10-Oxabenzo[def]chrysen-9-one + Formate
   note: cis-4-(8-hydroxypyren-7-yl)-2-oxobut-3-enoate lyase; natural substrates
   ids: KEGG R09185
- no enzyme assigned: cis-4-(8-Hydroxypyren-7-yl)-2-oxobut-3-enoate <=> 7,8-Dihydropyrene-7-carboxylate
   note: unclear reaction; natural substrates
   ids: KEGG R09203
-  (EC 1.3.1): 4,6-Dichloro-3-methyl-cis-1,2-dihydroxycyclohexa-3,5-diene + NAD+ <=> 4,6-Dichloro-3-methylcatechol + NADH + H+
   note: cis-chlorobenzene dihydrodiol dehydrogenase; natural substrates
   ids: KEGG R09213
- 3-(hydroxyamino)phenol mutase (EC 5.4.4.3): 3-hydroxyaminophenol = aminohydroquinone
   note: natural substrates
   ids: KEGG R06988; MetaCyc 5.4.4.3-RXN; BRENDA BR48375
- 3-(hydroxyamino)phenol mutase (EC 5.4.4.3): 3-Hydroxyaminophenol <=> 4-Aminocatechol
   note: natural substrates
   ids: KEGG R09284
- vanillate monooxygenase (EC 1.14.13.82): vanillate + O2 + NADH + H+ = 3,4-dihydroxybenzoate + NAD+ + H2O + formaldehyde
   note: natural substrates
   ids: KEGG R05274; MetaCyc RXN-10891; BRENDA BR47607
- 2-dehydro-3-deoxy-phosphogluconate aldolase (EC 4.1.2.14) [Escherichia coli K-12 eda; Bacillus subtilis subsp. subtilis str. 168 kdgA]; 2-dehydro-3-deoxyglucarate aldolase (EC 4.1.2.20) [Escherichia coli K-12 garL]; 2-dehydro-3-deoxy-D-gluconate aldolase (EC 4.1.2.51) [Escherichia coli K-12 yagE]; 2-dehydro-3-deoxy-phosphogluconate/2-dehydro-3-deoxy-6-phosphogalactonate aldolase (EC 4.1.2.55): 2-dehydro-3-deoxy-6-phospho-D-gluconate = pyruvate + D-glyceraldehyde 3-phosphate
   note: natural substrates
   ids: KEGG R05605; MetaCyc KDPGALDOL-RXN; BRENDA BR345,BS416125
- no enzyme assigned; hydroxyquinol 1,2-dioxygenase (EC 1.13.11.37): benzene-1,2,4-triol + O2 = 3-hydroxy-cis-cis-muconate
   note: natural substrates
   ids: KEGG R04061; MetaCyc RXN-17556; BRENDA BS370270
- 4-aminobenzoate 1-monooxygenase (EC 1.14.13.27): 4-aminobenzoate + NADPH + H+ + O2 = 4-hydroxyaniline + NADP+ + H2O + CO2
   note: NADH (see R02561); natural substrates
   ids: KEGG R02562; MetaCyc 4-AMINOBENZOATE-1-MONOOXYGENASE-RXN; BRENDA BR40426
- 4-aminobenzoate 1-monooxygenase (EC 1.14.13.27): 4-aminobenzoate + NADH + H+ + O2 = 4-hydroxyaniline + NAD+ + H2O + CO2
   note: NADPH (see R02562); natural substrates
   ids: KEGG R02561; MetaCyc 4-AMINOBENZOATE-1-MONOOXYGENASE-RXN_WOP; BRENDA BR40426_WOP
- 2-methylcitrate dehydratase (2-methyl-trans-aconitate forming) (EC 4.2.1.117); aconitate hydratase (EC 4.2.1.3) [Homo sapiens ACO1, ACO2; Mus musculus Aco1, Aco2; Saccharomyces cerevisiae S288C ACO1; Escherichia coli K-12 acnA, acnB, prpD; Arabidopsis thaliana ACO1, ACO2, ACO3; Bacillus subtilis subsp. subtilis str. 168 citB]; no enzyme assigned: citrate = cis-aconitate + H2O
   note: natural substrates
   ids: KEGG R01325; MetaCyc ACONITATEDEHYDR-RXN; SABIO-RK 268; BRENDA BR419
- citrate-CoA ligase (EC 6.2.1.18): ATP + citrate + CoA = ADP + phosphate + (3S)-citryl-CoA
   note: a part of multi-step reaction (see R00352, R01322+R00354); natural substrates
   ids: KEGG R01322; MetaCyc CITRATE--COA-LIGASE-RXN; BRENDA BR69
-  (EC 2.3.1); acetyl-CoA C-acyltransferase (EC 2.3.1.16) [Homo sapiens HADHB, SCP2, ACAA1, ACAA2; Mus musculus Hadhb, Scp2, Acaa1a, Acaa1b, Acaa2; Saccharomyces cerevisiae S288C POT1; Escherichia coli K-12 fadA, fadI; Arabidopsis thaliana KAT1, PED1, KAT5; Bacillus subtilis subsp. subtilis str. 168 fadA]: Benzoylacetyl-CoA + CoA <=> Benzoyl-CoA + Acetyl-CoA
   note: benzoyl acetyl-CoA thiolase; natural substrates
   ids: KEGG R05506; MetaCyc RXN-2006
- gluconolactonase (EC 3.1.1.17) [Homo sapiens RGN; Mus musculus Rgn]; dihydrocoumarin hydrolase (EC 3.1.1.35): D-glucono-1,5-lactone + H2O = D-gluconate
   note: natural substrates
   ids: KEGG R01519; MetaCyc GLUCONOLACT-RXN; BRENDA BR10647
- glucose-6-phosphate dehydrogenase [NAD(P)+] (EC 1.1.1.363) [Homo sapiens H6PD; Mus musculus H6pd]; glucose 1-dehydrogenase [NAD(P)+] (EC 1.1.1.47) [Homo sapiens H6PD; Mus musculus H6pd; Escherichia coli K-12 ygfF; Bacillus subtilis subsp. subtilis str. 168 ycdF, gdh]; glucose-6-phosphate dehydrogenase (NADP+) (EC 1.1.1.49) [Homo sapiens G6PD; Mus musculus G6pdx, G6pd2; Saccharomyces cerevisiae S288C ZWF1; Escherichia coli K-12 zwf; Arabidopsis thaliana G6PD1, G6PD2, G6PD3, G6PD5, G6PD6; Bacillus subtilis subsp. subtilis str. 168 zwf]: beta-D-glucose 6-phosphate + NADP+ = D-glucono-1,5-lactone 6-phosphate + NADPH
   note: irreversible; natural substrates
   ids: KEGG R02736; SABIO-RK 18; BRENDA BS355829,BS355830
- glucose-6-phosphate isomerase (EC 5.3.1.9) [Homo sapiens GPI; Mus musculus Gpi; Saccharomyces cerevisiae S288C PGI1; Escherichia coli K-12 pgi; Arabidopsis thaliana PGI1, PGIC; Bacillus subtilis subsp. subtilis str. 168 pgi]: beta-D-Glucose 6-phosphate <=> beta-D-Fructose 6-phosphate
   note: natural substrates
   ids: KEGG R03321
- 6-phosphofructo-2-kinase (EC 2.7.1.105) [Homo sapiens PFKFB1, PFKFB2, PFKFB3, PFKFB4; Mus musculus Pfkfb1, Pfkfb2, Pfkfb4; Saccharomyces cerevisiae S288C PFK26, PFK27, YLR345W; Arabidopsis thaliana FKFBP]; 6-phosphofructokinase (EC 2.7.1.11) [Homo sapiens PFKL, PFKM, PFKP; Mus musculus Pfkl, Pfkm, Pfkp; Saccharomyces cerevisiae S288C PFK1, PFK2; Escherichia coli K-12 pfkA, pfkB; Arabidopsis thaliana PFK1, PFK2, PFK3, PFK4, PFK5, PFK6, PFK7; Bacillus subtilis subsp. subtilis str. 168 pfkA]; tagatose-6-phosphate kinase (EC 2.7.1.144); ADP-specific phosphofructokinase (EC 2.7.1.146): ATP + beta-D-fructofuranose 6-phosphate = ADP + beta-D-fructofuranose 1,6-bisphosphate
   note: natural substrates
   ids: KEGG R00756,R04779; MetaCyc 6PFRUCTPHOS-RXN; SABIO-RK 1113,12923,2; BRENDA BR47724,BS357047
- ribose-5-phosphate isomerase (EC 5.3.1.6) [Homo sapiens RPIA; Mus musculus Rpia; Saccharomyces cerevisiae S288C RKI1; Escherichia coli K-12 rpiA, rpiB; Arabidopsis thaliana RPI1, RPI2, RPI3, RPI4]: D-Ribose 5-phosphate = D-ribulose 5-phosphate
   note: natural substrates
   ids: KEGG R01056; MetaCyc RIB5PISOM-RXN; BRENDA BR237
- ribose-phosphate diphosphokinase (EC 2.7.6.1) [Homo sapiens PRPS1, PRPS2, PRPS1L1; Mus musculus Prps1, Prps2; Saccharomyces cerevisiae S288C PRS1, PRS2, PRS3, PRS4, PRS5; Escherichia coli K-12 prs; Arabidopsis thaliana PRS1, PRS2, PRS3, PRS4, PRS5; Bacillus subtilis subsp. subtilis str. 168 prs]: ATP + D-ribose 5-phosphate = AMP + 5-phospho-alpha-D-ribose 1-diphosphate
   note: natural substrates
   ids: KEGG R01049; MetaCyc PRPPSYN-RXN; BRENDA BR47854
- glyceraldehyde-3-phosphate dehydrogenase (phosphorylating) (EC 1.2.1.12) [Homo sapiens GAPDHS, GAPDH; Mus musculus Gapdhs, Gapdh; Saccharomyces cerevisiae S288C TDH1, TDH2, TDH3; Escherichia coli K-12 gapA; Arabidopsis thaliana GAPC1, GAPC2, GAPCP1, GAPCP2; Bacillus subtilis subsp. subtilis str. 168 gapA]; glyceraldehyde-3-phosphate dehydrogenase (NADP+) (phosphorylating) (EC 1.2.1.13) [Arabidopsis thaliana GAPA1, GAPA2, GAPB]; glyceraldehyde-3-phosphate dehydrogenase (NAD(P)+) (phosphorylating) (EC 1.2.1.59) [Bacillus subtilis subsp. subtilis str. 168 gapB]; glyceraldehyde-3-phosphate dehydrogenase (NADP+) (EC 1.2.1.9) [Arabidopsis thaliana ALDH11A3]: D-glyceraldehyde 3-phosphate + phosphate + NADP+ = 3-phospho-D-glyceroyl phosphate + NADPH + H+
   note: NAD+ (ec 1.2.1.59, see R01061); natural substrates
   ids: KEGG R01063; MetaCyc 1.2.1.13-RXN,GAPDHSYNEC-RXN; SABIO-RK 1335,7845; BRENDA BR1125,BS424566
- glyceraldehyde-3-phosphate dehydrogenase (phosphorylating) (EC 1.2.1.12) [Homo sapiens GAPDHS, GAPDH; Mus musculus Gapdhs, Gapdh; Saccharomyces cerevisiae S288C TDH1, TDH2, TDH3; Escherichia coli K-12 gapA; Arabidopsis thaliana GAPC1, GAPC2, GAPCP1, GAPCP2; Bacillus subtilis subsp. subtilis str. 168 gapA]; glyceraldehyde-3-phosphate dehydrogenase (NADP+) (phosphorylating) (EC 1.2.1.13) [Arabidopsis thaliana GAPA1, GAPA2, GAPB]; glyceraldehyde-3-phosphate dehydrogenase (NAD(P)+) (phosphorylating) (EC 1.2.1.59) [Bacillus subtilis subsp. subtilis str. 168 gapB]; glyceraldehyde-3-phosphate dehydrogenase (NADP+) (EC 1.2.1.9) [Arabidopsis thaliana ALDH11A3]: D-glyceraldehyde 3-phosphate + phosphate + NAD+ = 3-phospho-D-glyceroyl phosphate + NADH + H+
   note: NADP+ (ec 1.2.1.59, see R01063); natural substrates
   ids: KEGG R01061; MetaCyc GAPDHSYNEC-RXN_WOP,GAPOXNPHOSPHN-RXN; SABIO-RK 5,7844; BRENDA BR1125_WOP,BS424785
- triose-phosphate isomerase (EC 5.3.1.1) [Homo sapiens TPI1; Mus musculus Tpi1; Saccharomyces cerevisiae S288C TPI1; Escherichia coli K-12 tpiA; Arabidopsis thaliana TIM, CTIMC; Bacillus subtilis subsp. subtilis str. 168 tpiA]: D-Glyceraldehyde 3-phosphate = glycerone phosphate
   note: natural substrates
   ids: KEGG R01015; MetaCyc TRIOSEPISOMERIZATION-RXN; SABIO-RK 4; BRENDA BR219
- D-glyceraldehyde dehydrogenase (NADP+) (EC 1.2.1.89); glyceraldehyde-3-phosphate dehydrogenase (NADP+) (EC 1.2.1.9) [Arabidopsis thaliana ALDH11A3]; glyceraldehyde-3-phosphate dehydrogenase [NAD(P)+] (EC 1.2.1.90): D-glyceraldehyde 3-phosphate + NADP+ + H2O = 3-phospho-D-glycerate + NADPH + H+
   note: natural substrates
   ids: KEGG R01058; MetaCyc 1.2.1.9-RXN,RXN-15754; SABIO-RK 10272,1334,9114; BRENDA BR29425,BS397079,BS451464
- triokinase (EC 2.7.1.28) [Homo sapiens TKFC; Mus musculus Tkfc; Saccharomyces cerevisiae S288C DAK1, DAK2]; glycerone kinase (EC 2.7.1.29) [Homo sapiens TKFC; Mus musculus Tkfc; Saccharomyces cerevisiae S288C DAK1, DAK2]; glycerol kinase (EC 2.7.1.30) [Homo sapiens GK2, GK3, GK5, GK; Mus musculus Gk2, Gk5, Gk; Saccharomyces cerevisiae S288C GUT1; Escherichia coli K-12 glpK; Arabidopsis thaliana GLPK; Bacillus subtilis subsp. subtilis str. 168 glpK]: ATP + glycerone = ADP + glycerone phosphate
   note: natural substrates
   ids: KEGG R01011; MetaCyc GLYCERONE-KINASE-RXN; SABIO-RK 1303; BRENDA BR47768
- malyl-CoA lyase (EC 4.1.3.24): (S)-malyl-CoA = acetyl-CoA + glyoxylate
   note: natural substrates
   ids: KEGG R00473; MetaCyc MALYL-COA-LYASE-RXN; SABIO-RK 905; BRENDA BR3371,BS444081
-  (EC 1.3.99): Naphthyl-2-methyl-succinyl-CoA <=> Naphthyl-2-methylene-succinyl-CoA + 2 H+
   note: naphthyl-2-methyl-succinyl-CoA dehydrogenase; natural substrates
   ids: KEGG R06905
- 4-sulfobenzoate 3,4-dioxygenase (EC 1.14.12.8): 4-sulfobenzoate + NADH + H+ + O2 = 3,4-dihydroxybenzoate + sulfite + NAD+
   note: natural substrates
   ids: KEGG R01636; MetaCyc 4-SULFOBENZOATE-34-DIOXYGENASE-RXN; BRENDA BR40439
- cyclopentanone monooxygenase (EC 1.14.13.16); cyclohexanone monooxygenase (EC 1.14.13.22); phenylacetone monooxygenase (EC 1.14.13.92): cyclohexanone + NADPH + H+ + O2 = hexano-6-lactone + NADP+ + H2O
   note: natural substrates
   ids: KEGG R02231; MetaCyc CYCLOHEXANONE-MONOOXYGENASE-RXN; SABIO-RK 2202; BRENDA BR40431
- adenylyl-sulfate kinase (EC 2.7.1.25) [Homo sapiens PAPSS1, PAPSS2; Mus musculus Papss1, Papss2; Saccharomyces cerevisiae S288C MET14; Escherichia coli K-12 cysC; Arabidopsis thaliana APK1, APK2, APK3, APK4; Bacillus subtilis subsp. subtilis str. 168 cysC, yisZ]: ATP + adenylyl sulfate = ADP + 3'-phosphoadenylyl sulfate
   note: natural substrates
   ids: KEGG R00509; MetaCyc ADENYLYLSULFKIN-RXN; SABIO-RK 237; BRENDA BR47764
- L-fuculose-phosphate aldolase (EC 4.1.2.17) [Escherichia coli K-12 fucA]: L-Fuculose 1-phosphate = glycerone phosphate + (S)-lactaldehyde
   note: natural substrates
   ids: KEGG R02262; MetaCyc FUCPALDOL-RXN; SABIO-RK 2229; BRENDA BR348
- phenylserine aldolase (EC 4.1.2.26); D-threonine aldolase (EC 4.1.2.42); low-specificity L-threonine aldolase (EC 4.1.2.48) [Saccharomyces cerevisiae S288C GLY1; Escherichia coli K-12 ltaE; Arabidopsis thaliana THA1, THA2]; L-threonine aldolase (EC 4.1.2.5); glycine hydroxymethyltransferase (EC 2.1.2.1) [Homo sapiens SHMT1, SHMT2; Mus musculus Shmt1, Shmt2; Saccharomyces cerevisiae S288C SHM2, SHM1; Escherichia coli K-12 glyA; Arabidopsis thaliana SHM4, SHM5, SHM6, SHM7, SHM1, SHM2, SHM3; Bacillus subtilis subsp. subtilis str. 168 glyA]: L-threonine = glycine + acetaldehyde
   note: natural substrates
   ids: KEGG R00751,R08195; MetaCyc 4.1.2.42-RXN,THREONINE-ALDOLASE-RXN; SABIO-RK 1110; BRENDA BR373,BR48467
-  (EC 4.1.1): 2-Hydroxy-3-carboxy-6-oxo-7-methylocta-2,4-dienoate <=> 2-Hydroxy-6-oxo-7-methylocta-2,4-dienoate + CO2
   note: natural substrates
   ids: KEGG R05377
- N-isopropylammelide isopropylaminohydrolase (EC 3.5.4.42): N-isopropylammelide + H2O = cyanuric acid + isopropylamine
   note: AtzC; natural substrates
   ids: KEGG R05560; MetaCyc R123-RXN; BRENDA BR19266
- carboxymethylenebutenolidase (EC 3.1.1.45) [Saccharomyces cerevisiae S288C YDL086W; Escherichia coli K-12 ysgA]: protoanemonin + H2O = cis-acetylacrylate
   note: natural substrates
   ids: KEGG R05510; BRENDA BS73264
- 5-aminopentanamidase (EC 3.5.1.30): 5-aminopentanamide + H2O = 5-aminopentanoate + NH3
   note: natural substrates
   ids: KEGG R02273; MetaCyc 5-AMINOPENTANAMIDASE-RXN; BRENDA BR19244
- 4-hydroxybenzoyl-CoA reductase (EC 1.1.7.1): benzoyl-CoA + oxidized ferredoxin + H2O = 4-hydroxybenzoyl-CoA + reduced ferredoxin
   note: natural substrates, protein
   ids: KEGG R05316; BRENDA BR29449
- 3-hydroxypimeloyl-CoA dehydrogenase (EC 1.1.1.259); 3-hydroxyacyl-CoA dehydrogenase (EC 1.1.1.35) [Homo sapiens EHHADH, HSD17B10, HADH; Mus musculus Ehhadh, Hsd17b10, Hadh; Escherichia coli K-12 fadB, fadJ; Arabidopsis thaliana AIM1, MFP2; Bacillus subtilis subsp. subtilis str. 168 fadN]: 3-hydroxypimeloyl-CoA + NAD+ = 3-oxopimeloyl-CoA + NADH + H+
   note: natural substrates
   ids: KEGG R05305; MetaCyc 1.1.1.259-RXN; BRENDA BR22610
- gamma-resorcylate decarboxylase (EC 4.1.1.103); o-pyrocatechuate decarboxylase (EC 4.1.1.46); salicylate decarboxylase (EC 4.1.1.91): 2,3-dihydroxybenzoate = catechol + CO2
   note: natural substrates
   ids: KEGG R00821; MetaCyc O-PYROCATECHUATE-DECARBOXYLASE-RXN; BRENDA BR305
- 2,3-dihydroxybenzoate 3,4-dioxygenase (EC 1.13.11.14): 2,3-dihydroxybenzoate + O2 = 3-carboxy-2-hydroxymuconate semialdehyde
   note: natural substrates
   ids: KEGG R01507; MetaCyc 1.13.11.14-RXN; BRENDA BR37059
- cis-1,2-dihydrobenzene-1,2-diol dehydrogenase (EC 1.3.1.19): Styrene-cis-2,3-dihydrodiol + NAD+ <=> 3-Vinylcatechol + NADH + H+
   note: natural substrates
   ids: KEGG R05354
- cyclohexane-1,2-dione hydrolase (EC 3.7.1.11): cyclohexane-1,2-dione + H2O = 6-oxohexanoate
   note: natural substrates
   ids: KEGG R05100; MetaCyc RXN-11050; BRENDA BR49123
- 4-pyridoxolactonase (EC 3.1.1.27): 4-pyridoxolactone + H2O = 4-pyridoxate
   note: natural substrates
   ids: KEGG R02992; MetaCyc 4-PYRIDOXOLACTONASE-RXN; BRENDA BR10650
-  (EC 2.3.1): 3-Hydroxy-5-oxohexanoyl-CoA + CoA <=> (S)-3-Hydroxybutanoyl-CoA + Acetyl-CoA
   note: 3-hydroxybutyryl-CoA thiolase; natural substrates
   ids: KEGG R07833; MetaCyc R7-RXN
- hydroxymethylbilane synthase (EC 2.5.1.61) [Homo sapiens HMBS; Mus musculus Hmbs; Saccharomyces cerevisiae S288C HEM3; Escherichia coli K-12 hemC; Arabidopsis thaliana HEMC; Bacillus subtilis subsp. subtilis str. 168 hemC]: 4 porphobilinogen + H2O = hydroxymethylbilane + 4 NH3
   note: multi-step reaction; natural substrates, multi-step reaction
   ids: KEGG R00084; MetaCyc OHMETHYLBILANESYN-RXN; SABIO-RK 669; BRENDA BR44288
- maleylacetoacetate isomerase (EC 5.2.1.2) [Homo sapiens GSTZ1; Mus musculus Gstz1]: 4-Maleylacetoacetate = 4-fumarylacetoacetate
   note: natural substrates
   ids: KEGG R03181; MetaCyc MALEYLACETOACETATE-ISOMERASE-RXN; BRENDA BR211
- aryl-aldehyde dehydrogenase (EC 1.2.1.29): Gentisate aldehyde + NAD+ + H2O <=> 2,5-Dihydroxybenzoate + NADH + H+
   note: natural substrates
   ids: KEGG R02655; BRENDA BS189184
- S-sulfo-L-cysteine synthase (O-acetyl-L-serine-dependent) (EC 2.5.1.144) [Arabidopsis thaliana CS26]; cysteine synthase (EC 2.5.1.47) [Saccharomyces cerevisiae S288C MET17, MCY1, HSU1; Escherichia coli K-12 cysK, cysM; Arabidopsis thaliana DES1, CYSC1, CYSD1, CYSD2, OASA1, OASC, OASB; Bacillus subtilis subsp. subtilis str. 168 cysK, ytkP]; O-acetylhomoserine aminocarboxypropyltransferase (EC 2.5.1.49) [Saccharomyces cerevisiae S288C MET17, HSU1]; O-phosphoserine sulfhydrylase (EC 2.5.1.65); cystathionine beta-synthase (EC 4.2.1.22) [Homo sapiens CBS; Mus musculus Cbs; Saccharomyces cerevisiae S288C CYS4]; pyrazolylalanine synthase (EC 4.2.1.50); L-3-cyanoalanine synthase (EC 4.4.1.9) [Arabidopsis thaliana CYSC1, CYSD1, CYSD2]: O-acetyl-L-serine + hydrogen sulfide = L-cysteine + acetate
   note: natural substrates
   ids: KEGG R00897; MetaCyc ACSERLY-RXN; SABIO-RK 1220,9651; BRENDA BR47463,BS370451
- L-lactate dehydrogenase (EC 1.1.1.27) [Homo sapiens LDHAL6A, LDHAL6B, LDHA, LDHB, LDHC; Mus musculus Ldha, Ldhb, Ldhc; Bacillus subtilis subsp. subtilis str. 168 ldh]; D-lactate dehydrogenase (EC 1.1.1.28) [Escherichia coli K-12 ldhA]; malate dehydrogenase [NAD(P)+] (EC 1.1.1.299); L-2-hydroxycarboxylate dehydrogenase (NAD+) (EC 1.1.1.337); malate dehydrogenase (EC 1.1.1.37) [Homo sapiens MDH1, MDH2, PHGDH; Mus musculus Mdh1, Mdh2; Saccharomyces cerevisiae S288C MDH2, MDH1, MDH3; Escherichia coli K-12 mdh; Arabidopsis thaliana MDH1, MDH2, MDH3, At1g53240, At3g15020, At3g47520, PMDH1, PMDH2; Bacillus subtilis subsp. subtilis str. 168 mdh]; L-2-hydroxycarboxylate dehydrogenase [NAD(P)+] (EC 1.1.1.375); malate dehydrogenase (oxaloacetate-decarboxylating) (EC 1.1.1.38) [Homo sapiens ME2; Mus musculus Me2; Saccharomyces cerevisiae S288C MAE1; Escherichia coli K-12 maeA; Bacillus subtilis subsp. subtilis str. 168 mleA, maeA, malS]; hydroxypyruvate reductase (EC 1.1.1.81) [Homo sapiens GRHPR; Mus musculus Grhpr; Saccharomyces cerevisiae S288C GOR1; Escherichia coli K-12 ghrA, ghrB; Arabidopsis thaliana HPR2, HPR3]; malate dehydrogenase (NADP+) (EC 1.1.1.82) [Arabidopsis thaliana At5g58330]; 3-isopropylmalate dehydrogenase (EC 1.1.1.85) [Saccharomyces cerevisiae S288C LEU2; Escherichia coli K-12 leuB; Arabidopsis thaliana IMDH1, IMDH2, IMDH3; Bacillus subtilis subsp. subtilis str. 168 leuB]; phosphoglycerate dehydrogenase (EC 1.1.1.95) [Homo sapiens PHGDH; Mus musculus Phgdh; Saccharomyces cerevisiae S288C SER33, SER3; Escherichia coli K-12 serA; Arabidopsis thaliana PGDH1, PGDH2, PGDH3; Bacillus subtilis subsp. subtilis str. 168 serA]; diiodophenylpyruvate reductase (EC 1.1.1.96): (S)-malate + NAD+ = oxaloacetate + NADH + H+
   note: natural substrates
   ids: KEGG R00342; MetaCyc MALATE-DEH-RXN,RXN-10813_WOP; SABIO-RK 113; BRENDA BR29300,BS188027
- malate dehydrogenase (oxaloacetate-decarboxylating) (EC 1.1.1.38) [Homo sapiens ME2; Mus musculus Me2; Saccharomyces cerevisiae S288C MAE1; Escherichia coli K-12 maeA; Bacillus subtilis subsp. subtilis str. 168 mleA, maeA, malS]; malate dehydrogenase (decarboxylating) (EC 1.1.1.39) [Arabidopsis thaliana NAD-ME1, NAD-ME2]; malate dehydrogenase (oxaloacetate-decarboxylating) (NADP+) (EC 1.1.1.40) [Homo sapiens ME3, ME1; Mus musculus Me3, Me1; Escherichia coli K-12 maeB; Arabidopsis thaliana NADP-ME1, NADP-ME2, NADP-ME3, NADP-ME4; Bacillus subtilis subsp. subtilis str. 168 ytsJ]; 3-isopropylmalate dehydrogenase (EC 1.1.1.85) [Saccharomyces cerevisiae S288C LEU2; Escherichia coli K-12 leuB; Arabidopsis thaliana IMDH1, IMDH2, IMDH3; Bacillus subtilis subsp. subtilis str. 168 leuB]; meso-tartrate dehydrogenase (EC 1.3.1.7): (S)-malate + NAD+ = pyruvate + CO2 + NADH + H+
   note: natural substrates
   ids: KEGG R00214; MetaCyc 1.1.1.39-RXN,RXN-19748; SABIO-RK 141; BRENDA BR29301,BS188113
- malate dehydrogenase (oxaloacetate-decarboxylating) (EC 1.1.1.38) [Homo sapiens ME2; Mus musculus Me2; Saccharomyces cerevisiae S288C MAE1; Escherichia coli K-12 maeA; Bacillus subtilis subsp. subtilis str. 168 mleA, maeA, malS]; malate dehydrogenase (decarboxylating) (EC 1.1.1.39) [Arabidopsis thaliana NAD-ME1, NAD-ME2]; malate dehydrogenase (oxaloacetate-decarboxylating) (NADP+) (EC 1.1.1.40) [Homo sapiens ME3, ME1; Mus musculus Me3, Me1; Escherichia coli K-12 maeB; Arabidopsis thaliana NADP-ME1, NADP-ME2, NADP-ME3, NADP-ME4; Bacillus subtilis subsp. subtilis str. 168 ytsJ]; isocitrate dehydrogenase (NADP+) (EC 1.1.1.42) [Homo sapiens IDH1, IDH2; Mus musculus Idh1, Idh2; Saccharomyces cerevisiae S288C IDP2, IDP3, IDP1; Escherichia coli K-12 icd; Arabidopsis thaliana CICDH, At5g14590, ICDH; Bacillus subtilis subsp. subtilis str. 168 icd]; 3-isopropylmalate dehydrogenase (EC 1.1.1.85) [Saccharomyces cerevisiae S288C LEU2; Escherichia coli K-12 leuB; Arabidopsis thaliana IMDH1, IMDH2, IMDH3; Bacillus subtilis subsp. subtilis str. 168 leuB]: (S)-malate + NADP+ = pyruvate + CO2 + NADPH + H+
   note: natural substrates
   ids: KEGG R00216; MetaCyc MALIC-NADP-RXN; SABIO-RK 142; BRENDA BR29303,BS355850
- malate dehydrogenase [NAD(P)+] (EC 1.1.1.299); malate dehydrogenase (EC 1.1.1.37) [Homo sapiens MDH1, MDH2, PHGDH; Mus musculus Mdh1, Mdh2; Saccharomyces cerevisiae S288C MDH2, MDH1, MDH3; Escherichia coli K-12 mdh; Arabidopsis thaliana MDH1, MDH2, MDH3, At1g53240, At3g15020, At3g47520, PMDH1, PMDH2; Bacillus subtilis subsp. subtilis str. 168 mdh]; L-2-hydroxycarboxylate dehydrogenase [NAD(P)+] (EC 1.1.1.375); glyoxylate reductase (NADP+) (EC 1.1.1.79) [Homo sapiens GRHPR; Mus musculus Grhpr; Saccharomyces cerevisiae S288C GOR1; Escherichia coli K-12 ghrA, ghrB; Arabidopsis thaliana GLYR1, GLYR2, HPR2, HPR3]; hydroxypyruvate reductase (EC 1.1.1.81) [Homo sapiens GRHPR; Mus musculus Grhpr; Saccharomyces cerevisiae S288C GOR1; Escherichia coli K-12 ghrA, ghrB; Arabidopsis thaliana HPR2, HPR3]; malate dehydrogenase (NADP+) (EC 1.1.1.82) [Arabidopsis thaliana At5g58330]: (S)-malate + NADP+ = oxaloacetate + NADPH + H+
   note: natural substrates
   ids: KEGG R00343; MetaCyc MALATE-DEHYDROGENASE-NADP+-RXN,RXN-10813; SABIO-RK 143; BRENDA BR29342,BS188648
- fumarate hydratase (EC 4.2.1.2) [Homo sapiens FH; Mus musculus Fh; Saccharomyces cerevisiae S288C FUM1; Escherichia coli K-12 fumA, fumB, fumC, fumD, fumE; Arabidopsis thaliana FUM1, FUM2; Bacillus subtilis subsp. subtilis str. 168 fumC]; (S)-2-methylmalate dehydratase (EC 4.2.1.34): (S)-malate = fumarate + H2O
   note: natural substrates
   ids: KEGG R01082; MetaCyc FUMHYDR-RXN; SABIO-RK 256; BRENDA BR3389
- anaerobic carbon-monoxide dehydrogenase (EC 1.2.7.4): CO + H2O + 2 oxidized ferredoxin = CO2 + 2 reduced ferredoxin + 2 H+
   note: natural substrates, generic, protein
   ids: KEGG R07157; MetaCyc 1.2.7.4-RXN; BRENDA BR36793
- o-pyrocatechuate decarboxylase (EC 4.1.1.46); gentisate decarboxylase (EC 4.1.1.62): 2,5-dihydroxybenzoate = hydroquinone + CO2
   note: natural substrates
   ids: KEGG R02489; MetaCyc GENTISATE-DECARBOXYLASE-RXN; BRENDA BR323
- gentisate 1,2-dioxygenase (EC 1.13.11.4); 5-aminosalicylate 1,2-dioxygenase (EC 1.13.11.86): 2,5-dihydroxybenzoate + O2 = maleylpyruvate
   note: natural substrates
   ids: KEGG R02656; MetaCyc GENTISATE-12-DIOXYGENASE-RXN; SABIO-RK 2552; BRENDA BR36757
- aminomuconate-semialdehyde dehydrogenase (EC 1.2.1.32) [Homo sapiens ALDH8A1; Mus musculus Aldh8a1]; 2-hydroxymuconate-6-semialdehyde dehydrogenase (EC 1.2.1.85): 2-hydroxymuconate-6-semialdehyde + NAD+ + H2O = (2Z,4E)-2-hydroxyhexa-2,4-dienedioate + NADH + 2 H+
   note: natural substrates
   ids: KEGG R02762; MetaCyc RXN-8527; BRENDA BR50236,BS258087,BS370776
- 2-hydroxymuconate-6-semialdehyde hydrolase (EC 3.7.1.9): 2-hydroxymuconate-6-semialdehyde + H2O = formate + 2-oxopent-4-enoate
   note: natural substrates
   ids: KEGG R02604; BRENDA BR26140
- 2,5-dihydroxypyridine 5,6-dioxygenase (EC 1.13.11.9): 2,5-dihydroxypyridine + O2 = N-formylmaleamic acid
   note: natural substrates
   ids: KEGG R09125; MetaCyc 1.13.11.9-RXN; SABIO-RK 15162; BRENDA BR37124
- no enzyme assigned; formylmethanofuran dehydrogenase (EC 1.2.7.12): Formylmethanofuran + H2O <=> Formate + Methanofuran
   note: fhc; natural substrates
   ids: KEGG R08060; MetaCyc RXN-14028
- ferredoxin-nitrite reductase (EC 1.7.7.1) [Arabidopsis thaliana NIR1]; assimilatory sulfite reductase (ferredoxin) (EC 1.8.7.1) [Arabidopsis thaliana SIR]; no enzyme assigned: NH3 + 2 H2O + 3 oxidized ferredoxin = nitrite + 3 reduced ferredoxin + 7 H+
   note: natural substrates
   ids: KEGG R00790; MetaCyc FERREDOXIN--NITRITE-REDUCTASE-RXN; SABIO-RK 1137; BRENDA BR36987

Pathway: Microbial metabolism in diverse environments (KEGG pathway; reactions matched in BKMS-react)